Organism: Shewanella frigidimarina NCIMB 400
Source: RegPrecise 3
Regulator type: Transcription factor
Size: 7 genes in 3 operons
Method: comparative genomics reconstruction; positions are relative to the first gene's start codon

Regulated operons:
- guaB-guaA. Site: TATAATCTCGCCGCAATATT at -55 (score 4.3). Genes: guaB (Sfri_1137): Inosine-5'-monophosphate dehydrogenase (EC 1.1.1.205); guaA (Sfri_1138): GMP synthase [glutamine-hydrolyzing] (EC 6.3.5.2).
- gcvT-gcvH-gcvP. Site: ATAATTTTGGCCGCATTTTA at -62 (score 4.2). Genes: gcvT (Sfri_3151): Aminomethyltransferase (glycine cleavage system T protein) (EC 2.1.2.10); gcvH (Sfri_3150): Glycine cleavage system H protein; gcvP (Sfri_3149): Glycine dehydrogenase [decarboxylating] (glycine cleavage system P protein) (EC 1.4.4.2).
- purM-purN. Site: TAGAATATTGCCGCATAAAA at -53 (score 5.2). Genes: purM (Sfri_1452): Phosphoribosylformylglycinamidine cyclo-ligase (EC 6.3.3.1); purN (Sfri_1451): Phosphoribosylglycinamide formyltransferase (EC 2.1.2.2).

Regulon: PUR regulon
Biological process: Purine metabolism
Regulator family: [Other]
Regulog: PUR - Shewanellaceae
